Type: protein family
Organism: Homo sapiens

Targets:
[this protein family] up-regulates Actin_cytoskeleton_reorganization (phenotype) (indirect). PMID 11591790
[this protein family] up-regulates ATF2 by phosphorylation. PMID 10085140
[this protein family] stabilizes CDT1 by phosphorylation at Ser391, Ser491. PMID 21930785
[this protein family] up-regulates the activity of DDIT3 by phosphorylation. PMID 8650547
[this protein family] up-regulates the activity of FH by phosphorylation at Thr90. PMID 30683654
[this protein family] stabilizes FOXC1 by phosphorylation at Ser272, Ser241. PMID 31650548
[this protein family] up-regulates HNF4A by phosphorylation at Ser167. PMID 16351573
[this protein family] up-regulates the activity of KRT20 by phosphorylation at Ser13. PMID 20724476
[this protein family] up-regulates KRT8 by phosphorylation. PMID 11788583
[this protein family] up-regulates TP53 by phosphorylation. PMID 17254968
[this protein family] down-regulates the activity of BCL2 by phosphorylation at Ser87. PMID 19336399
[this protein family] destabilizes BCL2L11 by phosphorylation at Ser69. PMID 15486195
[this protein family] destabilizes CDC25B by phosphorylation at Ser101, Ser103. PMID 21807946
[this protein family] down-regulates the activity of CDC25B by phosphorylation at Ser375, Ser323. PMID 11333986
[this protein family] down-regulates the activity of CDC25C by phosphorylation at Ser216. PMID 11333986
[this protein family] down-regulates the activity of DROSHA by phosphorylation at Ser300. PMID 25699712
[this protein family] down-regulates the activity of EEF2K by phosphorylation. PMID 12171600
[this protein family] down-regulates MAPT by phosphorylation at Thr548. PMID 21215781
[this protein family] down-regulates NFATC4 by phosphorylation at Ser168, Ser170. PMID 11997522
[this protein family] down-regulates the activity of TP53BP1 by phosphorylation at Thr1609. PMID 24703952

Regulator: p38
Identifier: SIGNOR-PF16
Members: MAPK13, MAPK12, MAPK11, MAPK14